1-deoxy-D-xylulose 5-phosphate biosynthesis in Bartonella bacilliformis (strain ATCC 35685 / KC583 / Herrer 020/F12,63)

Class: Metabolic intermediate biosynthesis

Sub-pathway: 1-deoxy-D-xylulose 5-phosphate from D-glyceraldehyde 3-phosphate and pyruvate
Step 1 of 1: 1-deoxy-D-xylulose-5-phosphate synthase, gene dxs (BARBAKC583_0400), UniProt A1URW6, EC 2.2.1.7
  D-glyceraldehyde 3-phosphate + pyruvate + H(+) = 1-deoxy-D-xylulose 5-phosphate + CO2 [RHEA:12605]
  Cofactors: Mg(2+), thiamine diphosphate
  Evidence for the pathway: by sequence model
